Organism: Pseudomonas aeruginosa PAO1
Source: PAMDB

Proteins:
conserved hypothetical protein (PA0666); Beta-hexosaminidase (nagZ, PA3005); Probable N-acetylmuramoyl-L-alanine amidase AmiA (amiA, PA5538); N-acetylmuramoyl-L-alanine amidase AmiB (amiB, PA4947); 1,6-anhydro-N-acetylmuramyl-L-alanine amidase AmpD (ampD, PA4522); Membrane-bound lytic murein transglycosylase B (mltB, PA4444); probable N-acetylglucosamine-6-phosphate deacetylase (PA3758); Phosphoglucosamine mutase (glmM, PA4749); Bifunctional protein glmU (glmU, PA5552); LD-carboxypeptidase (PA5198); UDP-N-acetylmuramate:L-alanyl-gamma-D-glutamyl-meso-diaminopimelate ligase (mpl, PA4020)

Metabolites:
UDP-N-alpha-D-acetylmuramate; UDP-N-acetylmuramoyl-L-alanyl-gamma-D-glutamyl-meso-2,6-diaminopimelate; phosphate; L-alanyl-gamma-D-glutamyl-meso-diaminopimelate; D-alanine; UTP; UDP-N-acetyl-alpha-D-glucosamine; diphosphate; acetyl-CoA; N-acetyl-alpha-D-glucosamine+1-phosphate; coenzyme+A; D-glucosamine+1-phosphate; acetate; GlcNAc-1,6-anhMurNAc-L-Ala-gamma-D-Glu-DAP-D-Ala; L-Ala-gamma-D-Glu-meso-DAP-D-Ala; N-acetyl-beta-D-glucosamine(anhydrous)-N-acetylmuramate; N-acetyl-beta-D-glucosamine; ATP; 1,6-anhydro-N-acetyl-beta-muramate; H+; ADP; H2O; N-acetyl-beta-muramate+6-phosphate; (R)-lactate

Pathway: anhydromuropeptides recycling (PWY0-1261)